Target: LSG1
Organism: Homo sapiens
Identifier: Q9H089
Protein name: Large subunit GTPase 1 homolog

Regulation collected from pathway and interaction resources:
1. FOXP3 (Forkhead box protein P3) regulates transcription of LSG1 [HTRIdb; PMID 20554955]

Intercellular roles and location: intracellular